Curated chemical-gene interactions, Comparative Toxicogenomics Database (part 5 of 5)
Organism: Homo sapiens

- the compound results in increased lipid catabolic process (PMID 20832829)
- [the compound co-treated with TF protein co-treated with INS protein co-treated with Dexamethasone co-treated with 1-Methyl-3-isobutylxanthine co-treated with Hydrocortisone co-treated with Triiodothyronine] results in increased lipid droplet formation, in Mesenchymal Stem Cells (PMID 33476690)
- the compound inhibits the reaction [[[sodium arsenite results in increased abundance of arsenite] inhibits the reaction [IL4 protein results in increased macrophage activation]] which results in increased lipid droplet formation], in THP-1 Cells (PMID 35777529)
- the compound inhibits the reaction [sodium arsenite results in increased lipid droplet formation], in Fetus, Hepatocytes, Cell Line (PMID 32593899)
- the compound results in increased lipid droplet formation, in 3T3-L1 Cells (PMID 29991592)
- the compound results in increased lipid droplet formation, in Hepatocytes, Cell Line, Tumor (PMID 32353385)
- the compound results in increased lipid droplet formation, in Hep G2 Cells (PMID 39778647)
- Rosmarinic Acid inhibits the reaction [[the compound co-treated with TF protein co-treated with INS protein co-treated with Dexamethasone co-treated with 1-Methyl-3-isobutylxanthine co-treated with Hydrocortisone co-treated with Triiodothyronine] results in increased lipid droplet formation], in Mesenchymal Stem Cells (PMID 33476690)
- the compound results in decreased lipid homeostasis, in Hepatocytes, Cell Line, Tumor (PMID 32353385)
- [the compound results in decreased lipid homeostasis] which results in increased abundance of Diglycerides, in Hepatocytes, Cell Line, Tumor (PMID 32353385)
- [the compound results in decreased lipid homeostasis] which results in increased abundance of Lysophosphatidylcholines, in Hepatocytes, Cell Line, Tumor (PMID 32353385)
- [the compound results in decreased lipid homeostasis] which results in increased abundance of Phosphatidylcholines, in Hepatocytes, Cell Line, Tumor (PMID 32353385)
- [the compound results in decreased lipid homeostasis] which results in increased abundance of Triglycerides, in Hepatocytes, Cell Line, Tumor (PMID 32353385)
- bisphenol AF promotes the reaction [[[INS protein co-treated with 1-Methyl-3-isobutylxanthine co-treated with Dexamethasone co-treated with the compound] affects lipid metabolic process] which results in increased abundance of Lipids], in Cells, Cultured (PMID 31596606)
- [INS protein co-treated with 1-Methyl-3-isobutylxanthine co-treated with Dexamethasone co-treated with the compound] affects lipid metabolic process, in Cells, Cultured (PMID 31596606)
- [[INS protein co-treated with 1-Methyl-3-isobutylxanthine co-treated with Dexamethasone co-treated with the compound] affects lipid metabolic process] which results in increased abundance of Lipids, in Cells, Cultured (PMID 31596606)
- the compound inhibits the reaction [[[osteum co-treated with Palmitic Acid co-treated with Glucose co-treated with INS protein co-treated with TNF protein co-treated with IL1B protein co-treated with TNF protein] affects lipid metabolic process] which results in increased abundance of Lipids], in Hepatocytes, Cells, Cultured, Intracellular Space (PMID 32613381)
- the compound inhibits the reaction [[[osteum co-treated with Palmitic Acid co-treated with Glucose co-treated with INS protein co-treated with TNF protein co-treated with IL1B protein co-treated with TNF protein] affects lipid metabolic process] which results in increased abundance of Lipids], in Foreskin, Stem Cells, Hepatocytes, Cells, Cultured, Intracellular Space (PMID 32613381)
- the compound promotes the reaction [[Dexamethasone co-treated with 1-Methyl-3-isobutylxanthine co-treated with Indomethacin] results in increased lipid storage], in Mesenchymal Stem Cells (PMID 30382123)
- the compound inhibits the reaction [[sodium arsenite results in increased abundance of arsenite] inhibits the reaction [IL4 protein results in increased macrophage activation]], in THP-1 Cells (PMID 35777529)
- the compound inhibits the reaction [[[sodium arsenite results in increased abundance of arsenite] inhibits the reaction [IL4 protein results in increased macrophage activation]] which results in decreased expression of PPARG mRNA], in THP-1 Cells (PMID 35777529)
- the compound inhibits the reaction [[[sodium arsenite results in increased abundance of arsenite] inhibits the reaction [IL4 protein results in increased macrophage activation]] which results in decreased expression of PPARG protein], in THP-1 Cells (PMID 35777529)
- the compound inhibits the reaction [[[sodium arsenite results in increased abundance of arsenite] inhibits the reaction [IL4 protein results in increased macrophage activation]] which results in increased expression of ARG1 mRNA], in THP-1 Cells (PMID 35777529)
- the compound inhibits the reaction [[[sodium arsenite results in increased abundance of arsenite] inhibits the reaction [IL4 protein results in increased macrophage activation]] which results in increased expression of ARG1 protein], in THP-1 Cells (PMID 35777529)
- the compound inhibits the reaction [[[sodium arsenite results in increased abundance of arsenite] inhibits the reaction [IL4 protein results in increased macrophage activation]] which results in increased expression of NOS2 mRNA], in THP-1 Cells (PMID 35777529)
- the compound inhibits the reaction [[[sodium arsenite results in increased abundance of arsenite] inhibits the reaction [IL4 protein results in increased macrophage activation]] which results in increased expression of NOS2 protein], in THP-1 Cells (PMID 35777529)
- the compound inhibits the reaction [[[sodium arsenite results in increased abundance of arsenite] inhibits the reaction [IL4 protein results in increased macrophage activation]] which results in increased secretion of IL10 protein], in THP-1 Cells (PMID 35777529)
- the compound inhibits the reaction [[[sodium arsenite results in increased abundance of arsenite] inhibits the reaction [IL4 protein results in increased macrophage activation]] which results in increased secretion of VEGFA protein], in THP-1 Cells (PMID 35777529)
- the compound results in increased MAPK cascade, in Lung, Cell Line, Tumor (PMID 19139119)
- the compound inhibits the reaction [Cisplatin results in increased membrane lipid catabolic process], in Granulosa Cells, Cell Line, Tumor (PMID 38056807)
- the compound inhibits the reaction [Rotenone results in decreased mitochondrial DNA replication], in Neurons, Cell Line, Tumor (PMID 24374061)
- the compound results in increased mitochondrial DNA replication, in Neurons, Cell Line, Tumor (PMID 24374061)
- the compound inhibits the reaction [decamethrin results in decreased NADH dehydrogenase (ubiquinone) activity], in Neurons, Cell Line, Tumor (PMID 27553674)
- [the compound binds to and results in increased activity of PPARG protein] which results in increased negative regulation of cell population proliferation, in Cell Line, Tumor (PMID 28962521)
- the compound results in increased negative regulation of cell population proliferation, in Hepatocytes, Cell Line, Tumor (PMID 32353385)
- [17 alpha-Hydroxyprogesterone Caproate co-treated with the compound co-treated with 1-Methyl-3-isobutylxanthine co-treated with INS protein] results in increased negative regulation of fat cell differentiation, in Subcutaneous Fat, Stem Cells, Cells, Cultured (PMID 29782964)
- [17-alpha-Hydroxyprogesterone co-treated with the compound co-treated with 1-Methyl-3-isobutylxanthine co-treated with INS protein] results in increased negative regulation of fat cell differentiation, in Subcutaneous Fat, Stem Cells, Cells, Cultured (PMID 29782964)
- [Cyproterone Acetate co-treated with the compound co-treated with 1-Methyl-3-isobutylxanthine co-treated with INS protein] results in increased negative regulation of fat cell differentiation, in Subcutaneous Fat, Stem Cells, Cells, Cultured (PMID 29782964)
- [Mifepristone co-treated with the compound co-treated with 1-Methyl-3-isobutylxanthine co-treated with INS protein] results in increased negative regulation of fat cell differentiation, in Subcutaneous Fat, Stem Cells, Cells, Cultured (PMID 29782964)
- [Norethindrone co-treated with the compound co-treated with 1-Methyl-3-isobutylxanthine co-treated with INS protein] results in increased negative regulation of fat cell differentiation, in Subcutaneous Fat, Stem Cells, Cells, Cultured (PMID 29782964)
- [Norgestrel co-treated with the compound co-treated with 1-Methyl-3-isobutylxanthine co-treated with INS protein] results in increased negative regulation of fat cell differentiation, in Subcutaneous Fat, Stem Cells, Cells, Cultured (PMID 29782964)
- [Spironolactone co-treated with the compound co-treated with 1-Methyl-3-isobutylxanthine co-treated with INS protein] results in increased negative regulation of fat cell differentiation, in Subcutaneous Fat, Stem Cells, Cells, Cultured (PMID 29782964)
- [the compound co-treated with PPARG protein] results in increased negative regulation of mitotic cell cycle, in Skin, Cell Line, Tumor (PMID 29729928)
- the compound results in increased neutral lipid biosynthetic process, in Bone Marrow, Mesenchymal Stem Cells, Adipocytes (PMID 38643950)
- FASN protein promotes the reaction [the compound results in increased positive regulation of apoptotic process], in Myocytes, Cardiac, Cells, Cultured (PMID 26670611)
- the compound inhibits the reaction [TNF protein results in increased positive regulation of apoptotic process], in Liver, Hepatocytes, Cell Line (PMID 24898700)
- diazepinylbenzoic acid inhibits the reaction [the compound inhibits the reaction [[Ascorbic Acid co-treated with beta-glycerophosphoric acid co-treated with Dexamethasone co-treated with INS protein] results in increased positive regulation of bone development]], in Mesenchymal Stem Cells, Cells, Cultured (PMID 25932594)
- the compound inhibits the reaction [[Ascorbic Acid co-treated with beta-glycerophosphoric acid co-treated with Dexamethasone co-treated with INS protein] results in increased positive regulation of bone development], in Mesenchymal Stem Cells, Cells, Cultured (PMID 25932594)
- T 0070907 inhibits the reaction [the compound inhibits the reaction [[Ascorbic Acid co-treated with beta-glycerophosphoric acid co-treated with Dexamethasone co-treated with INS protein] results in increased positive regulation of bone development]], in Mesenchymal Stem Cells, Cells, Cultured (PMID 25932594)
- 1,2-Dihydroxybenzene-3,5-Disulfonic Acid Disodium Salt inhibits the reaction [[Docetaxel co-treated with the compound] results in increased positive regulation of cell death], in Breast, Cell Line, Tumor (PMID 23964924)
- 1,2-Dihydroxybenzene-3,5-Disulfonic Acid Disodium Salt inhibits the reaction [[Doxorubicin co-treated with the compound] results in increased positive regulation of cell death], in Breast, Cell Line, Tumor (PMID 23964924)
- 5,10,15,20-tetrakis(4-sulfonatophenyl)porphyrinato iron(III) chloride inhibits the reaction [[Docetaxel co-treated with the compound] results in increased positive regulation of cell death], in Breast, Cell Line, Tumor (PMID 23964924)
- 5,10,15,20-tetrakis(4-sulfonatophenyl)porphyrinato iron(III) chloride inhibits the reaction [[Doxorubicin co-treated with the compound] results in increased positive regulation of cell death], in Breast, Cell Line, Tumor (PMID 23964924)
- Acetylcysteine inhibits the reaction [[Docetaxel co-treated with the compound] results in increased positive regulation of cell death], in Breast, Cell Line, Tumor (PMID 23964924)
- Acetylcysteine inhibits the reaction [[Doxorubicin co-treated with the compound] results in increased positive regulation of cell death], in Breast, Cell Line, Tumor (PMID 23964924)
- [Docetaxel co-treated with the compound] results in increased positive regulation of cell death, in Breast, Cell Line, Tumor (PMID 23964924)
- [Doxorubicin co-treated with the compound] results in increased positive regulation of cell death, in Breast, Cell Line, Tumor (PMID 23964924)
- [Corticosterone co-treated with the compound co-treated with 1-Methyl-3-isobutylxanthine co-treated with INS protein] results in increased positive regulation of fat cell differentiation, in Subcutaneous Fat, Stem Cells, Cells, Cultured (PMID 29782964)
- [dexamethasone 21-phosphate co-treated with the compound co-treated with 1-Methyl-3-isobutylxanthine co-treated with INS protein] results in increased positive regulation of fat cell differentiation, in Subcutaneous Fat, Stem Cells, Cells, Cultured (PMID 29782964)
- [Dexamethasone co-treated with the compound co-treated with 1-Methyl-3-isobutylxanthine co-treated with INS protein] results in increased positive regulation of fat cell differentiation, in Subcutaneous Fat, Stem Cells, Cells, Cultured (PMID 29782964)
- [Melengestrol Acetate co-treated with the compound co-treated with 1-Methyl-3-isobutylxanthine co-treated with INS protein] results in increased positive regulation of fat cell differentiation, in Subcutaneous Fat, Stem Cells, Cells, Cultured (PMID 29782964)
- [Prednisone co-treated with the compound co-treated with 1-Methyl-3-isobutylxanthine co-treated with INS protein] results in increased positive regulation of fat cell differentiation, in Subcutaneous Fat, Stem Cells, Cells, Cultured (PMID 29782964)
- the compound promotes the reaction [[Dexamethasone co-treated with 1-Methyl-3-isobutylxanthine co-treated with Indomethacin] results in increased positive regulation of fat cell differentiation], in Mesenchymal Stem Cells (PMID 30382123)
- [Triamcinolone co-treated with the compound co-treated with 1-Methyl-3-isobutylxanthine co-treated with INS protein] results in increased positive regulation of fat cell differentiation, in Subcutaneous Fat, Stem Cells, Cells, Cultured (PMID 29782964)
- the compound results in increased positive regulation of glucose import, in Hep G2 Cells (PMID 25796170)
- [17 alpha-Hydroxyprogesterone Caproate co-treated with the compound co-treated with 1-Methyl-3-isobutylxanthine co-treated with INS protein] results in increased positive regulation of lipid storage, in Subcutaneous Fat, Stem Cells, Cells, Cultured (PMID 29782964)
- 17 alpha-Hydroxyprogesterone Caproate inhibits the reaction [[Dexamethasone co-treated with the compound co-treated with 1-Methyl-3-isobutylxanthine co-treated with INS protein] results in increased positive regulation of lipid storage], in Subcutaneous Fat, Stem Cells, Cells, Cultured (PMID 29782964)
- [17-alpha-Hydroxyprogesterone co-treated with the compound co-treated with 1-Methyl-3-isobutylxanthine co-treated with INS protein] results in increased positive regulation of lipid storage, in Subcutaneous Fat, Stem Cells, Cells, Cultured (PMID 29782964)
- 17-alpha-Hydroxyprogesterone inhibits the reaction [[Dexamethasone co-treated with the compound co-treated with 1-Methyl-3-isobutylxanthine co-treated with INS protein] results in increased positive regulation of lipid storage], in Subcutaneous Fat, Stem Cells, Cells, Cultured (PMID 29782964)
- 2-chloro-5-nitrobenzanilide inhibits the reaction [[Dexamethasone co-treated with the compound co-treated with 1-Methyl-3-isobutylxanthine co-treated with INS protein] results in increased positive regulation of lipid storage], in Subcutaneous Fat, Stem Cells, Cells, Cultured (PMID 29782964)
- 4'-cyanobiphenyl-4-sulfonic acid (6-aminopyridin-2-yl)amide inhibits the reaction [[Prednisone co-treated with the compound co-treated with 1-Methyl-3-isobutylxanthine co-treated with INS protein] results in increased positive regulation of lipid storage], in Subcutaneous Fat, Stem Cells, Cells, Cultured (PMID 29782964)
- [Corticosterone co-treated with the compound co-treated with 1-Methyl-3-isobutylxanthine co-treated with INS protein] results in increased positive regulation of lipid storage, in Subcutaneous Fat, Stem Cells, Cells, Cultured (PMID 29782964)
- [Cyproterone Acetate co-treated with the compound co-treated with 1-Methyl-3-isobutylxanthine co-treated with INS protein] results in increased positive regulation of lipid storage, in Subcutaneous Fat, Stem Cells, Cells, Cultured (PMID 29782964)
- Cyproterone Acetate inhibits the reaction [[Dexamethasone co-treated with the compound co-treated with 1-Methyl-3-isobutylxanthine co-treated with INS protein] results in increased positive regulation of lipid storage], in Subcutaneous Fat, Stem Cells, Cells, Cultured (PMID 29782964)
- [dexamethasone 21-phosphate co-treated with the compound co-treated with 1-Methyl-3-isobutylxanthine co-treated with INS protein] results in increased positive regulation of lipid storage, in Subcutaneous Fat, Stem Cells, Cells, Cultured (PMID 29782964)
- [Dexamethasone co-treated with the compound co-treated with 1-Methyl-3-isobutylxanthine co-treated with INS protein] results in increased positive regulation of lipid storage, in Subcutaneous Fat, Stem Cells, Cells, Cultured (PMID 29782964)
- Equilin inhibits the reaction [[Dexamethasone co-treated with the compound co-treated with 1-Methyl-3-isobutylxanthine co-treated with INS protein] results in increased positive regulation of lipid storage], in Subcutaneous Fat, Stem Cells, Cells, Cultured (PMID 29782964)
- FASN protein promotes the reaction [the compound results in increased positive regulation of lipid storage], in Myocytes, Cardiac, Cells, Cultured (PMID 26670611)
- [Hydrocortisone co-treated with the compound co-treated with 1-Methyl-3-isobutylxanthine co-treated with INS protein] results in increased positive regulation of lipid storage, in Subcutaneous Fat, Stem Cells, Cells, Cultured (PMID 29782964)
- [Melengestrol Acetate co-treated with the compound co-treated with 1-Methyl-3-isobutylxanthine co-treated with INS protein] results in increased positive regulation of lipid storage, in Subcutaneous Fat, Stem Cells, Cells, Cultured (PMID 29782964)
- Mifepristone inhibits the reaction [[Corticosterone co-treated with the compound co-treated with 1-Methyl-3-isobutylxanthine co-treated with INS protein] results in increased positive regulation of lipid storage], in Subcutaneous Fat, Stem Cells, Cells, Cultured (PMID 29782964)
- Mifepristone inhibits the reaction [[dexamethasone 21-phosphate co-treated with the compound co-treated with 1-Methyl-3-isobutylxanthine co-treated with INS protein] results in increased positive regulation of lipid storage], in Subcutaneous Fat, Stem Cells, Cells, Cultured (PMID 29782964)
- Mifepristone inhibits the reaction [[Dexamethasone co-treated with the compound co-treated with 1-Methyl-3-isobutylxanthine co-treated with INS protein] results in increased positive regulation of lipid storage], in Subcutaneous Fat, Stem Cells, Cells, Cultured (PMID 29782964)
- Mifepristone inhibits the reaction [[Melengestrol Acetate co-treated with the compound co-treated with 1-Methyl-3-isobutylxanthine co-treated with INS protein] results in increased positive regulation of lipid storage], in Subcutaneous Fat, Stem Cells, Cells, Cultured (PMID 29782964)
- Mifepristone inhibits the reaction [[Prednisone co-treated with the compound co-treated with 1-Methyl-3-isobutylxanthine co-treated with INS protein] results in increased positive regulation of lipid storage], in Subcutaneous Fat, Stem Cells, Cells, Cultured (PMID 29782964)
- Mifepristone inhibits the reaction [[Triamcinolone co-treated with the compound co-treated with 1-Methyl-3-isobutylxanthine co-treated with INS protein] results in increased positive regulation of lipid storage], in Subcutaneous Fat, Stem Cells, Cells, Cultured (PMID 29782964)
- [Norethindrone co-treated with the compound co-treated with 1-Methyl-3-isobutylxanthine co-treated with INS protein] results in increased positive regulation of lipid storage, in Subcutaneous Fat, Stem Cells, Cells, Cultured (PMID 29782964)
- Norethindrone inhibits the reaction [[Dexamethasone co-treated with the compound co-treated with 1-Methyl-3-isobutylxanthine co-treated with INS protein] results in increased positive regulation of lipid storage], in Subcutaneous Fat, Stem Cells, Cells, Cultured (PMID 29782964)
- Norgestrel inhibits the reaction [[Dexamethasone co-treated with the compound co-treated with 1-Methyl-3-isobutylxanthine co-treated with INS protein] results in increased positive regulation of lipid storage], in Subcutaneous Fat, Stem Cells, Cells, Cultured (PMID 29782964)
- [Prednisone co-treated with the compound co-treated with 1-Methyl-3-isobutylxanthine co-treated with INS protein] results in increased positive regulation of lipid storage, in Subcutaneous Fat, Stem Cells, Cells, Cultured (PMID 29782964)
- the compound results in increased positive regulation of lipid storage, in Hepatocytes, Cell Line, Tumor (PMID 32353385)
- Spironolactone inhibits the reaction [[Dexamethasone co-treated with the compound co-treated with 1-Methyl-3-isobutylxanthine co-treated with INS protein] results in increased positive regulation of lipid storage], in Subcutaneous Fat, Stem Cells, Cells, Cultured (PMID 29782964)
- [Triamcinolone co-treated with the compound co-treated with 1-Methyl-3-isobutylxanthine co-treated with INS protein] results in increased positive regulation of lipid storage, in Subcutaneous Fat, Stem Cells, Cells, Cultured (PMID 29782964)
- [the compound co-treated with Docetaxel] results in increased positive regulation of nitric oxide biosynthetic process, in Breast, Cell Line, Tumor (PMID 23964924)
- [the compound co-treated with Doxorubicin] results in increased positive regulation of nitric oxide biosynthetic process, in Breast, Cell Line, Tumor (PMID 23964924)
- the compound results in increased positive regulation of peroxisome proliferator activated receptor signaling pathway, in Cell Line, Tumor (PMID 22684020)
- afimoxifene inhibits the reaction [the compound results in increased positive regulation of protein import into nucleus], in Macrophages, Cell Line (PMID 27358406)
- afimoxifene inhibits the reaction [[the compound results in increased positive regulation of protein import into nucleus] which affects the localization of PPARG protein], in Macrophages, Cell Line (PMID 27358406)
- the compound results in increased positive regulation of protein import into nucleus, in Macrophages, Cell Line (PMID 27358406)
- the compound results in increased positive regulation of protein import into nucleus, in Colon, Fibroblasts, Cell Line (PMID 29408570)
- [the compound results in increased positive regulation of protein import into nucleus] which affects the localization of PPARG protein, in Macrophages, Cell Line (PMID 27358406)
- [the compound results in increased positive regulation of protein import into nucleus] which affects the localization of PPARG protein, in Colon, Fibroblasts, Cell Line (PMID 29408570)
- Tamoxifen inhibits the reaction [the compound results in increased positive regulation of protein import into nucleus], in Macrophages, Cell Line (PMID 27358406)
- Tamoxifen inhibits the reaction [[the compound results in increased positive regulation of protein import into nucleus] which affects the localization of PPARG protein], in Macrophages, Cell Line (PMID 27358406)
- the compound promotes the reaction [Docetaxel results in increased positive regulation of reactive oxygen species biosynthetic process], in Breast, Cell Line, Tumor (PMID 23964924)
- the compound promotes the reaction [Doxorubicin results in increased positive regulation of reactive oxygen species biosynthetic process], in Breast, Cell Line, Tumor (PMID 23964924)
- the compound results in increased positive regulation of reactive oxygen species biosynthetic process, in Breast, Cell Line, Tumor (PMID 23964924)
- SOD2 protein inhibits the reaction [the compound promotes the reaction [Docetaxel results in increased positive regulation of reactive oxygen species biosynthetic process]], in Breast, Cell Line, Tumor (PMID 23964924)
- SOD2 protein inhibits the reaction [the compound promotes the reaction [Doxorubicin results in increased positive regulation of reactive oxygen species biosynthetic process]], in Breast, Cell Line, Tumor (PMID 23964924)
- 1,2-Dihydroxybenzene-3,5-Disulfonic Acid Disodium Salt inhibits the reaction [[the compound co-treated with Docetaxel] results in increased positive regulation of superoxide anion generation], in Breast, Cell Line, Tumor (PMID 23964924)
- 1,2-Dihydroxybenzene-3,5-Disulfonic Acid Disodium Salt inhibits the reaction [[the compound co-treated with Doxorubicin] results in increased positive regulation of superoxide anion generation], in Breast, Cell Line, Tumor (PMID 23964924)
- Acetylcysteine inhibits the reaction [[the compound co-treated with Docetaxel] results in increased positive regulation of superoxide anion generation], in Breast, Cell Line, Tumor (PMID 23964924)
- Acetylcysteine inhibits the reaction [[the compound co-treated with Doxorubicin] results in increased positive regulation of superoxide anion generation], in Breast, Cell Line, Tumor (PMID 23964924)
- [the compound co-treated with Docetaxel] results in increased positive regulation of superoxide anion generation, in Breast, Cell Line, Tumor (PMID 23964924)
- [the compound co-treated with Doxorubicin] results in increased positive regulation of superoxide anion generation, in Breast, Cell Line, Tumor (PMID 23964924)
- the compound inhibits the reaction [[Cisplatin affects reactive oxygen species metabolic process] which results in increased abundance of Reactive Oxygen Species], in Granulosa Cells, Cell Line, Tumor (PMID 38056807)
- the compound inhibits the reaction [Rotenone results in increased reactive oxygen species metabolic process], in Neurons, Cell Line, Tumor (PMID 24374061)
- the compound inhibits the reaction [[sodium arsenite affects reactive oxygen species metabolic process] which results in increased abundance of Reactive Oxygen Species], in Fetus, Hepatocytes, Cell Line (PMID 32593899)
- the compound results in decreased regulation of blood pressure, in Cardiovascular System (PMID 15089784, 15730735, 17612907)
- the compound affects regulation of mitochondrial membrane potential, in Adrenal Cortex, Cell Line, Tumor (PMID 21376716)
- the compound inhibits the reaction [decamethrin affects regulation of mitochondrial membrane potential], in Neurons, Cell Line, Tumor (PMID 27553674)
- the compound inhibits the reaction [PINK1 gene mutant form affects regulation of mitochondrial membrane potential], in Neurons, Cell Line, Tumor (PMID 24374061)
- the compound inhibits the reaction [Rotenone affects regulation of mitochondrial membrane potential], in Neurons, Cell Line, Tumor (PMID 24374061)
- [the compound binds to and results in increased activity of PPARG protein] which affects regulation of mitotic cell cycle phase transition, in Cell Line, Tumor (PMID 28962521)
- the compound inhibits the reaction [decamethrin results in increased release of cytochrome c from mitochondria], in Neurons, Cell Line, Tumor (PMID 27553674)
- the compound inhibits the reaction [Glucose results in increased response to oxidative stress], in Umbilical Veins, Endothelial Cells, Cell Line (PMID 17916771)
- the compound results in decreased response to oxidative stress (PMID 16123091)
- the compound results in decreased response to oxidative stress, in Plasma (PMID 18541328)
- the compound results in increased response to oxidative stress, in Adrenal Cortex, Cell Line, Tumor (PMID 21376716)
- 2-chloro-5-nitrobenzanilide inhibits the reaction [[the compound co-treated with INS protein co-treated with 1-Methyl-3-isobutylxanthine co-treated with Glucose] results in increased triglyceride biosynthetic process], in 3T3-L1 Cells (PMID 29127035)
- 666-15 compound inhibits the reaction [[the compound co-treated with INS protein co-treated with 1-Methyl-3-isobutylxanthine co-treated with Glucose] results in increased triglyceride biosynthetic process], in 3T3-L1 Cells (PMID 29127035)
- [the compound co-treated with INS protein co-treated with 1-Methyl-3-isobutylxanthine co-treated with Glucose] results in increased triglyceride biosynthetic process, in 3T3-L1 Cells (PMID 29127035)
- T 0070907 inhibits the reaction [[the compound co-treated with INS protein co-treated with 1-Methyl-3-isobutylxanthine co-treated with Glucose] results in increased triglyceride biosynthetic process], in 3T3-L1 Cells (PMID 29127035)
- the compound results in increased vasodilation (PMID 16002742, 16644639)
- the compound results in decreased xenobiotic metabolic process, in Myocytes, Cardiac, Cell Line (PMID 24021950)
- [the compound results in decreased xenobiotic metabolic process] which results in decreased hydroxylation of Terfenadine, in Myocytes, Cardiac, Cell Line (PMID 24021950)

Compound: Rosiglitazone (MeSH D000077154)
